Olmesartan (USAN/INN)
KEGG drug D05246

Properties
- Formula: C24H26N6O3
- Exact mass: 446.2066
- Mol weight: 446.50

Efficacy
- Antihypertensive, Angiotensin II receptor antagonist

Targets
- AGTR1

Pathways of the targets
- Neuroactive ligand-receptor interaction (hsa04080)
- Adrenergic signaling in cardiomyocytes (hsa04261)
- Vascular smooth muscle contraction (hsa04270)
- Renin-angiotensin system (hsa04614)

Metabolism
- Transporter: ABCC2, ABCB1, ABCG2

Class
- Cardiovascular agent
- DG01925  Renin-angiotensin system inhibitor
- DG01495  Angiotensin II receptor antagonist
- DG03231  Antihypertensive
- DG01495  Angiotensin II receptor antagonist
- Transporter substrate
- DG01665  ABCB1 substrate
- DG02861  ABCC2 substrate
- DG01913  ABCG2 substrate

Classification
- Drug groups > Cardiovascular agent > DG01925  Renin-angiotensin system inhibitor > DG01495  Angiotensin II receptor antagonist > DG01544  Olmesartan
- Drug groups > Cardiovascular agent > DG03231  Antihypertensive > DG01495  Angiotensin II receptor antagonist > DG01544  Olmesartan
- Drug groups > Transporter substrate > DG01665  ABCB1 substrate > DG01544  Olmesartan
- Drug groups > Transporter substrate > DG02861  ABCC2 substrate > DG01544  Olmesartan
- Drug groups > Transporter substrate > DG01913  ABCG2 substrate > DG01544  Olmesartan
- Target-based classification of drugs > G Protein-coupled receptors > Rhodopsin family > Angiotensin > AGTR1
- Drug metabolizing enzymes and transporters [br08309.html] > Drug transporters
- Prodrugs [br08324.html]

Comment
- Treatment of hypertension
- Same as: C21543
- Chemical structure group: DG01544
- Product (DG01544): D01204<JP/US>

Cross-references
- CAS: 144689-24-7
- PubChem: 47206963
- PDB-CCD: OLM[PDBj]
- LigandBox: D05246
- NIKKAJI: J715.876I
